Automatic matches of the figure's words to Homo sapiens gene names (unchecked): NLRP3, IL1B, TIRAP, TLR4, NEK7, MYD88
Automatic matches of the figure's words to Mus musculus gene names (unchecked): Nlrp3, Il1b, Tirap, Tlr4, Nek7, Myd88

Caption: Schematic overview on the molecular targets of EGCG and withaferin A within the IL-1β pathway. Recognition of microbial components by pattern recognition receptors (priming) on monocytes/macrophages leads to upregulation of NLRP3 inflammasome components and their subsequent oligomerization resulting in NLRP3 inflammasome assembly. As a second signal, e.g., metabolic stress and mitochondrial dysfunction lead to activation of the NLRP3 inflammasome, autoactivation of pro-caspase-1, and thereby enables caspase-1-mediated cleavage of pro-IL-1β to IL-1β as its active form.
Paper: Phytotherapeuthics Affecting the IL-1/IL-17/G-CSF Axis: A Complementary Treatment Option for Hidradenitis Suppurativa?. Katrin Witte, et al. Int J Mol Sci. 2022 Aug;23(16):9057. PMC9408811, F2
Pathway figure: Phytotherapeuthics Affecting the IL-1/IL-17/G-CSF Axis: A Complementary Treatment Option for Hidradenitis Suppurativa?
